Pathway figure: Coagulation, fibrinolysis, and angiogenesis in cancer
Paper: Antithrombotic therapy in special circumstances. I—pregnancy and cancer. Bernd Jilma, et al. BMJ. 2003 Jan 4;326(7379):37-40. PMC1124928, Figure
Possible Homo sapiens genes, matched automatically to the figure's text: PLG, TF, TFPI, FGA, PDGFC, FGB, VEGFB, PGF, FGG, PDGFD, SERPINE1, PF4, VEGFA, F12, PDGFB, PDGFA, THBS2, VEGFD, VEGFC, PRSS55

Caption: Overview of coagulation, fibrinolysis, and angiogenesis in cancer. The activation of platelets leads to their swelling and the release of angiogenic factors. These affect the vascular endothelia of healing and tumour tissues. The blue arrows facilitate angiogenesis and the red arrows are inhibitory (ATIII=antithrombin III, F1 + 2=prothrombin fragments, PAI=plasminogen activator inhibitor, PDGF=platelet derived growth factor, PF4=platelet factor 4, TF=tissue factor, TFPI=tissue factor pathway inhibitor, TSP1/2=thrombospondin 1 and 2, tPA=tissue type plasminogen activator, uPA=urokinase type plasminogen activator, VEGF=vascular endothelial growth factor)
